MNXR168438: reaction in the MetaNetX namespace

Reaction: hexadecanoate + hexadecanoyl-glycero-3-phospho-(1D-myo-inositol) = 1,2-dihexadecanoyl-sn-glycero-3-phospho-(1D-myo-inositol) + H2O
Not balanced or not checked.
Compounds:
- hexadecanoate (MNXM108; chebi:7896), C16H31O2, charge -1, SMILES CCCCCCCCCCCCCCCC(=O)[O-]
- hexadecanoyl-glycero-3-phospho-(1D-myo-inositol) (MNXM147121; chebi:74463), C9H16O11P*2, charge -1, SMILES [*]OC[C@H](COP(=O)([O-])O[C@@H]1[C@H](O)[C@H](O)[C@@H](O)[C@H](O)[C@H]1O)O[*]
- 1,2-dihexadecanoyl-sn-glycero-3-phospho-(1D-myo-inositol) (MNXM1370750; chebi:72835), C41H78O13P, charge -1, SMILES CCCCCCCCCCCCCCCC(=O)OC[C@H](COP(=O)([O-])O[C@@H]1[C@H](O)[C@H](O)[C@@H](O)[C@H](O)[C@H]1O)OC(=O)CCCCCCCCCCCCCCC
- H2O (WATER; mnx:WATER), H2O, charge 0, SMILES [H]O[H]

The same reaction in each source database:
- Rhea 43972: 1,2-dihexadecanoyl-sn-glycero-3-phospho-(1D-myo-inositol) + H2O = hexadecanoyl-glycero-3-phospho-(1D-myo-inositol) + hexadecanoate + H(+)
